Organism: Mus musculus
Source: CORUM 5.0

Subunits:
Mlph
Myo5a
Rab27a

Complex: Rab27a-Mlph-Myo5a complex